Bnc2 (MGI:MGI:2443805)
GO-CAM causal activity model. Organism: Mus musculus.

Annotated activities:
- Bnc2 has DNA binding [PMID 15081112]
- Bnc2 acts causally upstream of or within tongue development (results in development of tongue) [PMID 19706529]
- Bnc2 acts causally upstream of or within endochondral bone growth [PMID 19706529]
- Bnc2 acts causally upstream of or within mesenchyme development (results in development of head mesenchyme) [PMID 19706529]
- Bnc2 acts causally upstream of or within roof of mouth development (results in development of secondary palate) [PMID 19706529]
- Bnc2 acts causally upstream of or within not regulation of apoptotic process (occurs in head mesenchyme) [PMID 19706529]
Other statements:
- Bnc2 (located in nucleus) [PMID 15081112]